Protein YiiM (yiiM, b3910, UniProt P32157)

Organism: Escherichia coli K-12 MG1655
EC: 1.-.-.-
General function: response to toxic substance

Gene Ontology
Function: catalytic activity; molybdenum ion binding; pyridoxal phosphate binding; response to toxic substance